MNXR201057: reaction in the MetaNetX namespace

Reaction: reduced [NADPH--hemoprotein reductase] (MNXM1090405) + O2 (MNXM735438) + N-geranyl-L-glutamate (MNXM819527) = oxidized [NADPH--hemoprotein reductase] (MNXM1090406) + N-(8'-hydroxygeranyl)-L-glutamate (MNXM819556) + H2O (WATER)
Not balanced or not checked.

The same reaction in each source database:
- Rhea 68160: N-geranyl-L-glutamate + reduced [NADPH--hemoprotein reductase] + O2 = N-(8'-hydroxygeranyl)-L-glutamate + oxidized [NADPH--hemoprotein reductase] + H2O + H(+)
